C1QTNF9
Organism: Homo sapiens
Identifier: P0C862
Protein name: Complement C1q and tumor necrosis factor-related protein 9A

Regulation collected from pathway and interaction resources:
1. FOXP3 (Forkhead box protein P3) regulates transcription of C1QTNF9 [HTRIdb; PMID 20554955]
2. Binding partners, no direction known: C1QTNF9B [HINT, IntAct; PMID 19666007, 33961781]

Intercellular roles and location: extracellular, intracellular, ligand, secreted